Regulated operon: rapD
Organism: Bacillus subtilis 168
Source: DBTBS 4.1

Genes
Genes Synonyms Direction Genome position Function COG ID
rapD ywpA + 3744349..3745413

 

Operon evidence: Genome analysis; upstream and downstream genes are on the opposite strand
Reference: Huang X & Helmann JD (1998)

Promoters

Binding factor Regulation Location Absolute position Binding seq.(cis-element) Experimental evidence
YvaN Negative ND ND ND Ogura M & Fujita Y (2007): AR DB RG GS
SigA Promoter -41:+6 3744278..3744324 CTGTCAATGAGAGCCGTCAAAAGTTATGATATGATAATTATAGATTT Huang X & Helmann JD (1998): PE RO RG
Jarmer H, et al. (2001): HM
SigX Promoter -37:+5 3744267..3744308 AATGTAACCAACTGTCAATGAGAGCCGTCAAAAGTTATGATA Huang X & Helmann JD (1998): RG DB PE RO

Terminator

Terminator sequence Absolute position Position from stop codon Free energy [kcal/mol] Downstream of
AAGCCGCTTTTTTTATCATGCGCGGCTGATTGAAAAACGCCCATTTTCTTATTATCTG
     >>>>>>>>>>>>>>>>   <<<<<<<<<<<<<<<<
3745390..3745424
-23..11
-12.1
rapD
